DSG2 (Homo sapiens): relations recorded in Comparative Toxicogenomics Database
Pathway Commons computed the links between genes from records about chemicals. Many just mean that two genes share a chemical or a treatment in the cited papers.

DSG2 has its expression controlled by FGF2 [PMID 37664457].
DSG2 is affected by 2,2',4,4'-Tetrabromodiphenyl ether [PMID 31675489]; 2,3,7,8-tetrachlorodibenzodioxine [PMID 19770486, 23152189]; 3,3',5,5'-tetrabromobisphenol A [PMID 31675489]; CGP 52608 [PMID 28238834]; FR900359 [PMID 37730182]; Gold [PMID 29705079]; Lactic Acid [PMID 30851411]; N-methyl-4-phenylpyridinium [PMID 24810058]; S-(1,2-dichlorovinyl)-L-cysteine [PMID 35811015]; aflatoxin B1 [PMID 22100608, 27153756]; all-trans-retinoic acid [PMID 33167477]; benzo[a]pyrene [PMID 19770486, 22228805, 27901495, 31255691, 32234424]; bisphenol A [PMID 20921394, 31629898, 31675489, 37567409]; butan-1-ol [PMID 29432896]; calcitriol [PMID 26485663]; cisplatin [PMID 27594783]; cyclosporin A [PMID 20106945]; decabromodiphenyl ether [PMID 31675489]; dibenzo[a,l]pyrene [PMID 31255691]; ivermectin [PMID 32959892]; methylmercury chloride [PMID 23179753, 27188386]; nickel atom [PMID 25583101]; nickel sulfate [PMID 16780908, 22714537]; perfluorooctane-1-sulfonic acid [PMID 33772556]; perfluorooctanoic acid [PMID 33772556].
DSG2 is affected by phenobarbital [PMID 19159669, 23091169]; phenol red [PMID 31629898]; picoxystrobin [PMID 33512557]; ribonucleotide; rotenone [PMID 28374803, 33512557]; sodium arsenite [PMID 30528433]; sunitinib [PMID 31533062]; temozolomide [PMID 31758290]; trichostatin A [PMID 24935251, 26705709]; triclosan [PMID 30510588]; valproic acid [PMID 19101580, 25979313, 26705709].
DSG2 is in a complex with RORA.